SLC25A4 (Homo sapiens): relations recorded in Recon X
The pairs below are inferred automatically from reactions and complexes. Any citations are for those, not for the pair itself.

SLC25A4 catalyses a step that follows the step catalysed by AK1 [PMID 14598172]; AK5 [PMID 9434148, 14598172]; AK7 [PMID 14598172]; ATP6V0A1 [PMID 2648994, 5840415, 5857365, 9587671, 10224039, 11809823 and 4 more]; ATP6V0A2 [PMID 2648994, 5840415, 5857365, 9587671, 10224039, 11809823 and 4 more]; ATP6V0A4 [PMID 2648994, 5840415, 5857365, 9587671, 10224039, 11809823 and 4 more]; ATP6V0B [PMID 2648994, 5840415, 5857365, 9587671, 10224039, 11809823 and 4 more]; ATP6V0C [PMID 2648994, 5840415, 5857365, 9587671, 10224039, 11809823 and 4 more]; ATP6V0D1 [PMID 2648994, 5840415, 5857365, 9587671, 10224039, 11809823 and 4 more]; ATP6V0D2 [PMID 2648994, 5840415, 5857365, 9587671, 10224039, 11809823 and 4 more]; ATP6V0E1 [PMID 2648994, 5840415, 5857365, 9587671, 10224039, 11809823 and 4 more]; ATP6V1A [PMID 2648994, 5840415, 5857365, 9587671, 10224039, 11809823 and 4 more]; ATP6V1B1 [PMID 2648994, 5840415, 5857365, 9587671, 10224039, 11809823 and 4 more]; ATP6V1B2 [PMID 2648994, 5840415, 5857365, 9587671, 10224039, 11809823 and 4 more]; ATP6V1C1 [PMID 2648994, 5840415, 5857365, 9587671, 10224039, 11809823 and 4 more]; ATP6V1C2 [PMID 2648994, 5840415, 5857365, 9587671, 10224039, 11809823 and 4 more]; ATP6V1D [PMID 2648994, 5840415, 5857365, 9587671, 10224039, 11809823 and 4 more]; ATP6V1E1 [PMID 2648994, 5840415, 5857365, 9587671, 10224039, 11809823 and 4 more]; ATP6V1E2 [PMID 2648994, 5840415, 5857365, 9587671, 10224039, 11809823 and 4 more]; ATP6V1F [PMID 2648994, 5840415, 5857365, 9587671, 10224039, 11809823 and 4 more]; ATP6V1G1 [PMID 2648994, 5840415, 5857365, 9587671, 10224039, 11809823 and 4 more]; ATP6V1G2 [PMID 2648994, 5840415, 5857365, 9587671, 10224039, 11809823 and 4 more]; ATP6V1G3 [PMID 2648994, 5840415, 5857365, 9587671, 10224039, 11809823 and 4 more]; ATP6V1H [PMID 2648994, 5840415, 5857365, 9587671, 10224039, 11809823 and 4 more]; GUK1 [PMID 14598172].
SLC25A4 catalyses a step that follows the step catalysed by NADK [PMID 2648994, 5840415, 5857365, 9587671, 11594753, 11809823 and 2 more]; NME1 [PMID 14598172]; NME2 [PMID 14598172]; NME3 [PMID 14598172]; NME6 [PMID 14598172]; SGPL1 [PMID 1459, 8132483, 14598172, 18406340]; TCIRG1 [PMID 2648994, 5840415, 5857365, 9587671, 10224039, 11809823 and 4 more].
SLC25A4 catalyses a step that precedes the step catalysed by ADCY1 [PMID 1427768, 1677768, 2001286, 2114169, 2648994, 3104109 and 39 more]; ADCY10 [PMID 1427768, 1677768, 2001286, 2114169, 2648994, 3104109 and 39 more]; ADCY3 [PMID 1427768, 1677768, 2001286, 2114169, 2648994, 3104109 and 40 more]; ADCY4 [PMID 1427768, 1677768, 2001286, 2114169, 2648994, 3104109 and 39 more]; ADCY5 [PMID 1427768, 1677768, 2001286, 2114169, 2648994, 3104109 and 39 more]; ADCY6 [PMID 1427768, 1677768, 2001286, 2114169, 2648994, 3104109 and 39 more]; ADCY7 [PMID 1427768, 1677768, 2001286, 2114169, 2648994, 3104109 and 39 more]; ADCY9 [PMID 1427768, 1677768, 2001286, 2114169, 2648994, 3104109 and 39 more]; ATP6V0A1 [PMID 2648994, 5840415, 5857365, 9587671, 10224039, 11809823 and 4 more]; ATP6V0A2 [PMID 2648994, 5840415, 5857365, 9587671, 10224039, 11809823 and 4 more]; ATP6V0A4 [PMID 2648994, 5840415, 5857365, 9587671, 10224039, 11809823 and 4 more]; ATP6V0B [PMID 2648994, 5840415, 5857365, 9587671, 10224039, 11809823 and 4 more]; ATP6V0C [PMID 2648994, 5840415, 5857365, 9587671, 10224039, 11809823 and 4 more]; ATP6V0D1 [PMID 2648994, 5840415, 5857365, 9587671, 10224039, 11809823 and 4 more]; ATP6V0D2 [PMID 2648994, 5840415, 5857365, 9587671, 10224039, 11809823 and 4 more]; ATP6V0E1 [PMID 2648994, 5840415, 5857365, 9587671, 10224039, 11809823 and 4 more]; ATP6V1A [PMID 2648994, 5840415, 5857365, 9587671, 10224039, 11809823 and 4 more]; ATP6V1B1 [PMID 2648994, 5840415, 5857365, 9587671, 10224039, 11809823 and 4 more]; ATP6V1B2 [PMID 2648994, 5840415, 5857365, 9587671, 10224039, 11809823 and 4 more]; ATP6V1C1 [PMID 2648994, 5840415, 5857365, 9587671, 10224039, 11809823 and 4 more]; ATP6V1C2 [PMID 2648994, 5840415, 5857365, 9587671, 10224039, 11809823 and 4 more]; ATP6V1D [PMID 2648994, 5840415, 5857365, 9587671, 10224039, 11809823 and 4 more]; ATP6V1E1 [PMID 2648994, 5840415, 5857365, 9587671, 10224039, 11809823 and 4 more]; ATP6V1E2 [PMID 2648994, 5840415, 5857365, 9587671, 10224039, 11809823 and 4 more]; ATP6V1F [PMID 2648994, 5840415, 5857365, 9587671, 10224039, 11809823 and 4 more].
SLC25A4 catalyses a step that precedes the step catalysed by ATP6V1G1 [PMID 2648994, 5840415, 5857365, 9587671, 10224039, 11809823 and 4 more]; ATP6V1G2 [PMID 2648994, 5840415, 5857365, 9587671, 10224039, 11809823 and 4 more]; ATP6V1G3 [PMID 2648994, 5840415, 5857365, 9587671, 10224039, 11809823 and 4 more]; ATP6V1H [PMID 2648994, 5840415, 5857365, 9587671, 10224039, 11809823 and 4 more]; NADK [PMID 2648994, 5840415, 5857365, 9587671, 11594753, 11809823 and 2 more]; NME1 [PMID 14598172]; NME2 [PMID 14598172]; NME3 [PMID 14598172]; NME6 [PMID 14598172]; SGPL1 [PMID 1459, 8132483, 14598172, 18406340]; TCIRG1 [PMID 2648994, 5840415, 5857365, 9587671, 10224039, 11809823 and 4 more].